Organism: Escherichia coli
Category: Metabolite Pathway / Metabolic

## Summary
Cytidine and uridine are transported through their corresponding nucleoside hydrogen symporters. Once cytidine is incorporated into the cytosol, it is deaminated through a reaction with water and a hydrogen ion through a cytidine deaminase resulting in the release of ammonium and uridine. Uridine is then lyased by a phosphate through a uridine phosphorylase resulting in the release of a uracil and an alpha-D-ribose-1-phosphate. This compound is then transformed into an isomer D-ribose 5-phosphate through an alpha-D-ribose 1,5-phosphomutase. This compound is then incorporated into the pentose phosphate pathway.

## Reactions
1. Transport: Hydrogen Ion [Periplasmic Space] + Cytidine [Periplasmic Space] => Hydrogen Ion [Cytosol] + Cytidine [Cytosol]; transporter: Nucleoside permease nupG (nupG)
2. Water + Cytidine + Hydrogen Ion => Ammonium + Uridine; catalyst: cytidine deaminase (cdd); EC 3.5.4.5
3. Transport: Uridine [Periplasmic Space] + Hydrogen Ion [Periplasmic Space] => Hydrogen Ion [Cytosol] + Uridine [Cytosol]; transporter: Nucleoside permease nupG (nupG)
4. Uridine + Phosphate => Ribose 1-phosphate + Uracil; catalyst: uridine phosphorylase (udp); EC 2.4.2.3
5. Ribose 1-phosphate => D-Ribose 5-phosphate; catalyst: Phosphopentomutase (deoB)
6. Water + Uridine 2',3'-cyclic phosphate => Hydrogen Ion + 3'-UMP; catalyst: 2',3'-cyclic-nucleotide 2'-phosphodiesterase/3'-nucleotidase (cpdB); EC 3.1.3.6
7. Water + 3'-UMP => Uridine + Phosphate; catalyst: 2',3'-cyclic-nucleotide 2'-phosphodiesterase/3'-nucleotidase (cpdB)

## Proteins
Cytidine deaminase (cdd, P0ABF6); 2',3'-cyclic-nucleotide 2'-phosphodiesterase/3'-nucleotidase (cpdB, P08331); Phosphopentomutase (deoB, P0A6K6); uridine phosphorylase (udp, P12758); Nucleoside permease nupG (nupG, P0AFF4)

## Metabolites
3'-UMP; Ammonium; Cytidine; D-Ribose 5-phosphate; Hydrogen Ion; Phosphate; Ribose 1-phosphate; Uracil; Uridine; Uridine 2',3'-cyclic phosphate; Water

## References
PMID 16540542, PMID 2172762, PMID 3005231, PMID 7610040, PMID 3311747, PMID 9278503, PMID 16738553, PMID 2575702, PMID 1567863, PMID 2674901, PMID 9661793, PMID 7796917

Pathway: Pyrimidine Ribonucleosides Degradation (SMP0002038, PW002024)